Kinetic measurements of one enzymatic reaction
Agrobacterium tumefaciens: In C-halide compounds (EC 3.8.1), hheC (Q93D82). Source: Kinetic mechanism and enantioselectivity of halohydrin dehalogenase from Agrobacterium radiobacter (PMID 12731879).
  - forward direction; rate law Michaelis-Menten; recombinant; pH 7.5, 30 °C; kcat/Km(2,3-Dichloropropan-1-ol) 1200 M^-1 s^-1, Km(2,3-Dichloropropan-1-ol) 0.00082 M, kcat 1 s^-1

Reaction: 2,3-Dichloropropan-1-ol <-> HCl + Epichlorohydrin (SABIO-RK)